Relations of Homo sapiens ACADM in Recon X, through Pathway Commons
These relations were computed from reaction records, so a cited paper may support only one of the underlying steps.

ACADM catalyses a step that follows the step catalysed by ACAA2 [PMID 1047780, 1730577, 1912723, 2565344, 3035565, 7318031 and 23 more]; ACADL [PMID 1047780, 1730577, 1912723, 2565344, 3035565, 7318031 and 15 more]; ACADS [PMID 2565344, 3035565, 7698750, 8276399, 12359132, 12359260 and 3 more]; ACADSB [PMID 1047780, 1730577, 1912723, 2565344, 3035565, 7318031 and 14 more]; ACADVL [PMID 1730577, 2565344, 20195903, 20490924]; ACAT1 [PMID 676035, 2565344, 3035565, 7698750, 8276399, 9819701 and 5 more]; ACO1 [PMID 7061426, 7150652, 8717435, 11768308, 16906315]; ACO2 [PMID 7061426, 7150652, 8717435, 11768308, 16906315]; ACOT2 [PMID 2565344, 3035565, 7698750, 8276399, 9153233, 9819701 and 14 more]; ACOT7 [PMID 2565344, 3035565, 7698750, 8276399, 9153233, 9819701 and 14 more]; ACOX1 [PMID 1047780, 1730577, 1912723, 2565344, 3035565, 7318031 and 15 more]; ACSL1 [PMID 1047780, 2565344, 3035565, 8973539, 9784915, 9819701 and 6 more]; ACSL3 [PMID 1047780, 2565344, 3035565, 8973539, 9784915, 9819701 and 6 more]; ACSL4 [PMID 1047780, 2565344, 3035565, 8973539, 9784915, 9819701 and 6 more]; ACSL5 [PMID 1047780, 2565344, 3035565, 8973539, 9784915, 9819701 and 6 more]; ACSM1 [PMID 2565344, 3297476, 11470804]; ACSS1 [PMID 2565344, 3035565, 7061426, 7150652, 7698750, 8276399 and 7 more]; ACSS2 [PMID 7061426, 7150652, 8717435, 11768308, 16906315]; ACSS3 [PMID 7061426, 7150652, 8717435, 11768308, 16906315]; ADH1A [PMID 1047780, 2565344, 3035565, 8973539, 9819701, 11135616 and 2 more]; ADH1B [PMID 1047780, 2565344, 3035565, 8973539, 9819701, 11135616 and 2 more]; ADH1C [PMID 1047780, 2565344, 3035565, 8973539, 9819701, 11135616 and 2 more]; ADH4 [PMID 1047780, 2565344, 3035565, 8973539, 9819701, 11135616 and 2 more]; ADH5 [PMID 1047780, 2565344, 3035565, 8973539, 9819701, 11135616 and 2 more]; ADH6 [PMID 1047780, 2565344, 3035565, 8973539, 9819701, 11135616 and 2 more].
ACADM catalyses a step that follows the step catalysed by ADH7 [PMID 1047780, 2565344, 3035565, 8973539, 9819701, 11135616 and 2 more]; AK5 [PMID 10215863, 11768308]; ALAS1 [PMID 2263504, 2565344, 3035565, 9819701, 20195903, 20490924]; ALAS2 [PMID 2263504, 2565344, 3035565, 9819701, 20195903, 20490924]; ALDH1B1 [PMID 1730577, 1912723, 7318031, 12654921, 20195903, 20490924]; ALDH2 [PMID 1730577, 1912723, 7318031, 12654921, 20195903, 20490924]; ALDH3A2 [PMID 1730577, 1912723, 7318031, 12654921, 20195903, 20490924]; ALDH6A1 [PMID 1527093, 2565344, 3035565, 7698750, 8276399, 10947204 and 3 more]; ALDH7A1 [PMID 1730577, 1912723, 7318031, 12654921, 20195903, 20490924]; ALDH9A1 [PMID 1730577, 1912723, 7318031, 12654921, 20195903, 20490924]; AMACR [PMID 9469587, 9819701, 10407780]; AOC1 [PMID 2565344, 3035565, 12654921]; BCKDHA [PMID 1429740, 2914958, 11013134]; BCKDHB [PMID 1429740, 2565344, 2699399, 2914958, 3035565, 9665099 and 4 more]; CMPK1 [PMID 10462544, 11768308, 11912132]; COASY [PMID 2565344, 3035565, 12654921, 20195903, 20490924]; CPT2 [PMID 1528846, 1988962, 2565344, 3035565, 9819701, 11274214 and 2 more]; CRAT [PMID 2565344, 3035565, 3759988, 7698750, 8276399, 9819701 and 6 more]; CS [PMID 2565344, 3035565, 9819701, 9933076, 16006620, 20195903 and 1 more]; DBT [PMID 1429740, 2914958, 11013134]; DLD [PMID 1429740, 2914958, 11013134]; ECHS1 [PMID 1047780, 2565344, 3035565, 7698750, 7923814, 8188708 and 15 more]; ENPP1 [PMID 1121274, 1679347, 2565344, 3035565, 3194209, 6378901 and 4 more]; ENTPD1 [PMID 2565344, 3035565, 7592562, 9819701, 11923312, 11994049 and 4 more]; ENTPD3 [PMID 2565344, 3035565, 7592562, 9819701, 11923312, 11994049 and 4 more].
ACADM catalyses a step that follows the step catalysed by ENTPD8 [PMID 2565344, 3035565, 7592562, 9819701, 11923312, 11994049 and 4 more]; ETFA [PMID 1047780, 1730577, 1912723, 2565344, 3035565, 3170610 and 16 more]; ETFB [PMID 1047780, 1730577, 1912723, 2565344, 3035565, 3170610 and 16 more]; GCAT [PMID 2263504, 2565344, 3035565, 9819701, 10712613, 20195903 and 1 more]; GLYAT [PMID 657530, 2565344, 3035565, 3707752, 9819701, 10079066 and 5 more]; HADH [PMID 1730577, 1912723, 2565344, 3035565, 7318031, 7698750 and 7 more]; HADHB [PMID 1047780, 1550553, 1730577, 2565344, 3035565, 3597357 and 23 more]; HMGCS2 [PMID 2565344, 3035565, 7893153, 9819701, 20195903, 20490924]; LEFTY1 [PMID 2565344, 12654921]; MCAT [PMID 2565344, 3035565, 9819701, 12882974, 20195903, 20490924]; MCCC1 [PMID 2565344, 3035565, 7059658, 9819701, 20195903, 20490924]; MCCC2 [PMID 2565344, 3035565, 7059658, 9819701, 20195903, 20490924]; MLYCD [PMID 2565344, 3035565, 7698750, 8276399, 12123667, 12359132 and 3 more]; MPST [PMID 1730577, 12654921, 20195903, 20490924]; NAGS [PMID 2565344, 3035565, 7126172, 8898873, 9819701, 12459178 and 3 more]; NME1 [PMID 11768308]; NME2 [PMID 11768308]; NME3 [PMID 11768308]; NME6 [PMID 11768308]; OTC [PMID 7061426, 7150652, 8717435, 11768308, 16906315]; PANK1 [PMID 1121274, 1679347, 1730577, 1912723, 2565344, 3035565 and 7 more]; PANK2 [PMID 1121274, 1679347, 1730577, 1912723, 2565344, 3035565 and 7 more]; PANK3 [PMID 1121274, 1679347, 1730577, 1912723, 2565344, 3035565 and 7 more]; PANK4 [PMID 1121274, 1679347, 1730577, 1912723, 2565344, 3035565 and 7 more]; PYCR1 [PMID 2565344, 12654921].
ACADM catalyses a step that follows the step catalysed by PYCR2 [PMID 2565344, 12654921]; PYCR3 [PMID 2565344, 12654921]; RRM1 [PMID 11768308, 14729598]; RRM2 [PMID 11768308, 14729598]; SCD [PMID 2565344, 3035565, 8076640, 9620315, 9819701, 20195903 and 1 more]; SCD5 [PMID 2565344, 3035565, 8076640, 9620315, 9819701, 20195903 and 1 more]; SCP2 [PMID 2565344, 3035565, 7698750, 8276399, 9819701, 10706581 and 5 more]; SDHA [PMID 1047780, 1730577, 1912723, 2565344, 3035565, 6945861 and 15 more]; SDHB [PMID 1047780, 1730577, 1912723, 2565344, 3035565, 6945861 and 15 more]; SDHC [PMID 1047780, 1730577, 1912723, 2565344, 3035565, 6945861 and 15 more]; SDHD [PMID 1047780, 1730577, 1912723, 2565344, 3035565, 6945861 and 15 more]; SDS [PMID 34392, 2565344, 3035565, 6151837, 7696329, 9819701 and 5 more]; SLC25A16 [PMID 2565344, 3035565, 9819701, 14598172, 20195903, 20490924]; SLC25A19 [PMID 11226231, 11768308]; SLC27A2 [PMID 8943006, 11356170]; SPR [PMID 1735445, 1988962, 2355017, 2565344, 3035565, 6361812 and 4 more]; SUCLA2 [PMID 2565344, 3035565, 9765291, 9819701, 13783048, 20195903 and 1 more]; SUCLG1 [PMID 2565344, 3035565, 9765291, 9819701, 13783048, 20195903 and 1 more]; SUCLG2 [PMID 2565344, 3035565, 9765291, 9819701, 13783048, 20195903 and 1 more]; TUBA8 [PMID 1047780, 2565344, 3035565, 7923814, 8188708, 8973539 and 9 more].
ACADM catalyses a step that precedes the step catalysed by ACAA1 [PMID 2565344, 3597357, 4062874, 10502673]; ACAA2 [PMID 1047780, 2565344, 3035565, 3597357, 4062874, 7649996 and 16 more]; ACACB [PMID 2565344, 3035565, 9819701, 10677481, 20195903, 20490924]; ACAD10 [PMID 1047780, 2565344, 3035565, 7698750, 8276399, 8973539 and 9 more]; ACAD11 [PMID 1047780, 2565344, 3035565, 7698750, 8276399, 8973539 and 9 more]; ACAD8 [PMID 1047780, 2565344, 3035565, 7698750, 8276399, 8973539 and 10 more]; ACAD9 [PMID 1047780, 2565344, 3035565, 7698750, 8276399, 8973539 and 9 more]; ACADL [PMID 1047780, 8973539, 9469587, 9819701, 10407780, 11135616 and 1 more]; ACADS [PMID 1047780, 2565344, 3035565, 7698750, 8276399, 8973539 and 9 more]; ACADSB [PMID 1047780, 2565344, 3035565, 7698750, 8276399, 8973539 and 10 more]; ACADVL [PMID 1047780, 2565344, 3035565, 8973539, 9469587, 9510849 and 8 more]; ACAT1 [PMID 676035, 2565344, 3035565, 9819701, 20195903, 20490924]; ACOT2 [PMID 2565344, 9153233, 10092594, 10578051, 11013297, 16103133 and 1 more]; ACOT7 [PMID 2565344, 9153233, 10092594, 10578051, 11013297, 16103133 and 1 more]; ACOX1 [PMID 1047780, 7775433, 8973539, 9469587, 9819701, 10407780 and 2 more]; ACSL1 [PMID 1047780, 8973539, 9784915, 10479480, 11135616]; ACSL3 [PMID 1047780, 8973539, 9784915, 10479480, 11135616]; ACSL4 [PMID 1047780, 8973539, 9784915, 10479480, 11135616]; ACSL5 [PMID 1047780, 8973539, 9784915, 10479480, 11135616]; ADH1A [PMID 1047780, 2565344, 3035565, 8973539, 9819701, 11135616 and 2 more]; ADH1B [PMID 1047780, 2565344, 3035565, 8973539, 9819701, 11135616 and 2 more]; ADH1C [PMID 1047780, 2565344, 3035565, 8973539, 9819701, 11135616 and 2 more]; ADH4 [PMID 1047780, 2565344, 3035565, 8973539, 9819701, 11135616 and 2 more]; ADH5 [PMID 1047780, 2565344, 3035565, 8973539, 9819701, 11135616 and 2 more]; ADH6 [PMID 1047780, 2565344, 3035565, 8973539, 9819701, 11135616 and 2 more].
ACADM catalyses a step that precedes the step catalysed by ADH7 [PMID 1047780, 2565344, 3035565, 8973539, 9819701, 11135616 and 2 more]; AGPAT4 [PMID 6361812, 8132483, 14598172, 20195903, 20490924]; AK5 [PMID 10215863, 11768308]; ALDH1B1 [PMID 12654921, 20195903, 20490924]; ALDH2 [PMID 12654921, 20195903, 20490924]; ALDH3A2 [PMID 12654921, 20195903, 20490924]; ALDH7A1 [PMID 12654921, 20195903, 20490924]; ALDH9A1 [PMID 12654921, 20195903, 20490924]; AMACR [PMID 9469587, 9819701, 10407780]; AOC1 [PMID 2565344, 3035565, 12654921]; AUH [PMID 2565344, 3035565, 7558027, 7698750, 8276399, 8824301 and 4 more]; BCKDHA [PMID 9665099, 11013238]; BCKDHB [PMID 9665099, 11013238]; CAT [PMID 1657986, 3755525, 8769411, 8943006, 11356170, 18634816 and 3 more]; CHDH [PMID 1047780, 8973539, 9469587, 9819701, 10407780, 11135616 and 1 more]; CMPK1 [PMID 10462544, 11768308, 11912132]; COASY [PMID 12654921, 20195903, 20490924]; CPT2 [PMID 20195903, 20490924]; CRAT [PMID 2565344, 3035565, 3759988, 9819701, 11257506, 20195903 and 1 more]; CS [PMID 2565344, 3035565, 9819701, 9933076, 16006620, 20195903 and 1 more]; DBI [PMID 1730577, 1912723, 7318031, 8001684, 11013134, 11859412 and 4 more]; DECR1 [PMID 7818482, 15337167]; DLD [PMID 9665099, 11013238]; DMGDH [PMID 1047780, 1123190, 8973539, 9469587, 9819701, 10407780 and 2 more]; ECHDC2 [PMID 2565344, 7558027, 9073515].
ACADM catalyses a step that precedes the step catalysed by ECHS1 [PMID 1047780, 2565344, 3035565, 3597357, 7558027, 7698750 and 19 more]; ECI1 [PMID 20195903, 20490924]; EGFR [PMID 6361812, 8132483, 14598172, 20195903, 20490924]; ELOVL2 [PMID 6361812, 8132483, 14598172, 20195903, 20490924]; ELOVL5 [PMID 6361812, 8132483, 14598172, 20195903, 20490924]; ELOVL6 [PMID 6361812, 8132483, 14598172, 20195903, 20490924]; ENPP1 [PMID 1121274, 1679347, 2565344, 3035565, 3194209, 6378901 and 4 more]; ENTPD1 [PMID 2565344, 3081514]; ENTPD3 [PMID 2565344, 3081514]; ENTPD8 [PMID 2565344, 3081514]; ESCO1 [PMID 6361812, 8132483, 14598172, 20195903, 20490924]; ESCO2 [PMID 6361812, 8132483, 14598172, 20195903, 20490924]; GCAT [PMID 2565344, 3035565, 9819701, 10712613, 20195903, 20490924]; GCDH [PMID 1047780, 8973539, 9469587, 9819701, 10407780, 11135616]; GLYAT [PMID 10079066, 10903396]; GPD2 [PMID 1047780, 8549872, 8973539, 9469587, 9819701, 10407780 and 2 more]; GPX4 [PMID 12427732]; HADH [PMID 1047780, 8973539, 9469587, 9819701, 10407780, 11135616 and 2 more]; HADHB [PMID 1047780, 2565344, 3035565, 3597357, 4062874, 7558027 and 25 more]; HMGCS2 [PMID 2565344, 3035565, 7893153, 9819701, 20195903, 20490924]; HSD17B4 [PMID 8943006, 11356170]; HYAL3 [PMID 6361812, 8132483, 14598172, 20195903, 20490924]; IVD [PMID 1047780, 8973539, 9214289, 9469587, 9819701, 10407780 and 1 more]; LPGAT1 [PMID 6361812, 8132483, 14598172, 20195903, 20490924]; MBOAT2 [PMID 6361812, 8132483, 14598172, 20195903, 20490924].
ACADM catalyses a step that precedes the step catalysed by MBOAT7 [PMID 6361812, 8132483, 14598172, 20195903, 20490924]; MCCC1 [PMID 7059658, 11013134]; MCCC2 [PMID 7059658, 11013134]; MYO5B [PMID 2565344, 3597357, 4062874, 10502673]; NAGS [PMID 2565344, 3035565, 7126172, 8898873, 9819701, 12459178 and 3 more]; NME1 [PMID 11768308]; NME2 [PMID 11768308]; NME3 [PMID 11768308]; NME6 [PMID 11768308]; NT5C2 [PMID 8450671, 11768308]; OXSM [PMID 6361812, 8132483, 14598172, 20195903, 20490924]; PANK1 [PMID 1121274, 1679347, 2565344, 3035565, 3194209, 6378901 and 4 more]; PANK2 [PMID 1121274, 1679347, 2565344, 3035565, 3194209, 6378901 and 4 more]; PANK3 [PMID 1121274, 1679347, 2565344, 3035565, 3194209, 6378901 and 4 more]; PANK4 [PMID 1121274, 1679347, 2565344, 3035565, 3194209, 6378901 and 4 more]; PCCA [PMID 2565344, 3460076, 8188292]; PCCB [PMID 2565344, 3460076, 8188292]; PIPOX [PMID 1047780, 8973539, 9469587, 9819701, 10407780, 10444331 and 1 more]; PNPLA3 [PMID 6361812, 8132483, 14598172, 20195903, 20490924]; PRDX3 [PMID 12427732]; PRODH [PMID 1047780, 8973539, 9469587, 9819701, 10192398, 10407780 and 1 more]; SARDH [PMID 1047780, 8973539, 9469587, 9819701, 10407780, 10444331 and 1 more]; SCP2 [PMID 2565344, 10706581]; SDHA [PMID 1047780, 6945861, 8973539, 9469587, 9819701, 10407780 and 1 more]; SDHB [PMID 1047780, 6945861, 8973539, 9469587, 9819701, 10407780 and 1 more].
ACADM catalyses a step that precedes the step catalysed by SDHC [PMID 1047780, 6945861, 8973539, 9469587, 9819701, 10407780 and 1 more]; SDHD [PMID 1047780, 6945861, 8973539, 9469587, 9819701, 10407780 and 1 more]; SDS [PMID 34392, 2565344, 3035565, 6151837, 7696329, 9819701 and 5 more]; SLC25A19 [PMID 11226231, 11768308]; SLC33A1 [PMID 6361812, 8132483, 14598172, 20195903, 20490924]; TAFAZZIN [PMID 6361812, 8132483, 14598172, 20195903, 20490924]; TUBA8 [PMID 1047780, 7923814, 8943006, 8973539, 9469587, 9568246 and 6 more].
ACADM controls consumption of (25R)-3alpha,7alpha,12alpha-trihydroxy-5beta-cholestan-26-oyl-CoA(4-) [PMID 8943006, 11356170]; (4Z,7Z,10Z,13Z,16Z)-docosapentaenoyl-CoA; (4Z,7Z,10Z,13Z,16Z,19Z)-docosahexaenoyl-CoA [PMID 2565344, 3035565]; (5Z,8Z,11Z,14Z,17Z)-icosapentaenoyl-CoA; (6Z,9Z,12Z,15Z)-octadecatetraenoyl-CoA; (E)-hexadec-2-enoyl-CoA(4-); (S)-3-hydroxyoctanoyl-CoA [PMID 1550553, 1651711, 7150615, 8188243, 8687463, 9553139 and 2 more]; 2'-deoxyadenosine 5'-monophosphate(2-) [PMID 11768308]; 2-methylbutanoyl-CoA(4-) [PMID 11013134]; 4(R),8-dimethyl-trans-2-nonenoyl-CoA [PMID 9469587, 9819701, 10407780]; FAD [PMID 1047780, 1730577, 1912723, 2565344, 3035565, 7318031 and 14 more]; all-cis-icosa-8,11,14-trienoyl-CoA; alpha-linolenoyl-CoA; arachidonoyl-CoA(4-) [PMID 2565344, 3035565]; butyryl-CoA(4-) [PMID 2565344]; coenzyme A(4-) [PMID 2565344, 3035565, 9819701, 20195903, 20490924]; dADP(3-) [PMID 11768308]; decanoyl-CoA(4-) [PMID 1730577, 1912723, 7318031, 20195903, 20490924]; gamma-linolenoyl-CoA(4-); icosanoyl-CoA; isobutyryl-CoA(4-) [PMID 11013134]; lauroyl-CoA(4-) [PMID 1730577, 20195903, 20490924]; myristoyl-CoA(4-) [PMID 2565344]; nonanoyl-CoA; octanoyl-CoA(4-) [PMID 2565344, 3035565, 20195903, 20490924].
ACADM controls consumption of palmitoleoyl-CoA(4-) [PMID 1047780, 8973539, 11135616]; palmitoyl-CoA(4-) [PMID 2565344, 3035565]; propionyl-CoA(4-) [PMID 2565344, 3035565, 7698750, 8276399, 12359132, 12359260 and 1 more]; stearoyl-CoA(4-) [PMID 2565344, 3035565]; trans-2-octadecenoyl-CoA.
ACADM controls production of (5Z,8Z,11Z,14Z,17Z)-icosapentaenoyl-CoA [PMID 2565344, 3035565]; (6Z,9Z,12Z,15Z)-octadecatetraenoyl-CoA; (S)-3-hydroxydecanoyl-CoA [PMID 1730577, 1912723, 7318031]; (S)-3-hydroxylauroyl-CoA [PMID 1730577]; 2'-deoxyadenosine 5'-monophosphate(2-) [PMID 11768308]; 2-methylcrotonoyl-CoA(4-) [PMID 11013134]; 3-oxooctanoyl-CoA [PMID 1550553, 1651711, 7150615, 8188243, 8687463, 9553139 and 2 more]; 3alpha,7alpha,12alpha-trihydroxy-5beta-cholest-24-en-26-oyl-CoA [PMID 8943006, 11356170]; 4(R),8-dimethyl-trans-2-nonenoyl-CoA [PMID 9469587, 9819701, 10407780]; FAD [PMID 1047780, 8973539, 9469587, 9819701, 10407780, 11135616]; acetyl-CoA(4-) [PMID 2565344, 3035565, 9819701, 20195903, 20490924]; acryloyl-CoA(4-) [PMID 2565344, 3035565, 7698750, 8276399, 12359132, 12359260 and 1 more]; arachidonoyl-CoA(4-); butyryl-CoA(4-) [PMID 20195903, 20490924]; crotonoyl-CoA(4-) [PMID 2565344]; dADP(3-) [PMID 11768308]; decanoyl-CoA(4-) [PMID 20195903, 20490924]; gamma-linolenoyl-CoA(4-); hydrogen peroxide [PMID 8943006, 11356170]; methacrylyl-CoA [PMID 11013134]; nonanoyl-CoA; octanoyl-CoA(4-) [PMID 20195903, 20490924]; palmitoleoyl-CoA(4-) [PMID 1047780, 8973539, 11135616]; palmitoyl-CoA(4-) [PMID 2565344, 3035565]; pentanoyl-CoA.
ACADM controls production of propionyl-CoA(4-) [PMID 2565344]; stearoyl-CoA(4-).
ACADM is in a complex with ACAA2; ECHS1; HADH.